F11r
Organism: Mus musculus
Protein name: Junctional adhesion molecule A

Receptors in cell-cell communication lists:
1. Jam2 (Junctional adhesion molecule B): listed by Baccin 2020, ConnectomeDB2025, NicheNet v1; inferred from the human pair; membrane ligand; curators' verdict: correct; PMID 25119047
2. F11r (Junctional adhesion molecule A): listed by CellChatDB v2, NicheNet v1; JAM signalling; cell-cell contact; KEGG: mmu04514
3. Itgal (Integrin alpha-L): listed by ConnectomeDB2025, NicheNet v1; inferred from the human pair; PMID 11812992, 15528364
4. Itgal+Itgb2: listed by CellChatDB v2, LIANA mouse consensus; JAM signalling; cell-cell contact; PMID 11812992
5. Itgb2 (Integrin beta-2): listed by ConnectomeDB2025, NicheNet v1; inferred from the human pair; PMID 11812992, 15528364
6. Cgn (Cingulin): listed by Baccin 2020; membrane ligand; curators' verdict: not expressed
7. F2rl2 (Proteinase-activated receptor 3): listed by NicheNet v1; predicted
8. Jam3 (Junctional adhesion molecule C): listed by NicheNet v1
9. Ptprb (Receptor-type tyrosine-protein phosphatase beta): listed by NicheNet v1; predicted
10. Tgfbr1 (TGF-beta receptor type-1): listed by NicheNet v1; predicted
11. Tgfbr2 (TGF-beta receptor type-2): listed by NicheNet v1; predicted